A biochemical reaction

Equation:
3-Hydroxy-3-(4-methylpent-3-en-1-yl)glutaryl-CoA <=> 3-(4-Methylpent-3-en-1-yl)pent-2-enedioyl-CoA + H2O

Compounds:
* H2O (C00001, H2O)
* 3-(4-Methylpent-3-en-1-yl)pent-2-enedioyl-CoA (C01291, C32H50N7O19P3S)
* 3-Hydroxy-3-(4-methylpent-3-en-1-yl)glutaryl-CoA (C04675, C32H52N7O20P3S)

Substrate-product pairs:
* 3-(4-Methylpent-3-en-1-yl)pent-2-enedioyl-CoA / 3-Hydroxy-3-(4-methylpent-3-en-1-yl)glutaryl-CoA (RC00941)

Pathways:
* Pinene, camphor and geraniol degradation (map00907)
* Microbial metabolism in diverse environments (map01120)

This reaction is 3-(4-methylpent-3-en-1-yl)-pent-2-enedioyl-CoA hydro-lyase.
KEGG reaction R03493

Enzymes:
* isohexenylglutaconyl-CoA hydratase (EC 4.2.1.57)

Orthologs:
* isohexenylglutaconyl-CoA hydratase (atuE, K13779)

Cross-references:
* RHEA: 24147

References:
* Forster-Fromme K et al. Identification of genes and proteins necessary for catabolism of acyclic terpenes and leucine/isovalerate in Pseudomonas aeruginosa. Appl Environ Microbiol 72:4819-28 (2006) PMID:16820476
